Pathway figure: Comparison of cellular sulfur trafficking related to thiouridine formation of tRNA anticodon in S
Paper: Mechanistic characterization of the sulfur-relay system for eukaryotic 2-thiouridine biogenesis at tRNA wobble positions. Akiko Noma, et al. Nucleic Acids Res. 2009 Mar;37(4):1335-1352. PMC2651780, F8

Caption: Comparison of cellular sulfur trafficking related to thiouridine formation of tRNA anticodon in S. cerevisiae and E. coli. (A) Proposed sulfur flow system for 2-thiouridine formation of mcm5s2U. Nfs1p accepts sulfur from Cys to form a persulfide using PLP as a cofactor. The persulfide sulfur is mainly transferred to the RLD2 (Cys259) of Tum1p, and partially to the RLD (Cys397) of Uba4p. Uba4p, as an E1-like enzyme in the ubiquitin-related pathway, activates the C-terminus of Urm1p to form the acyl-adenylated intermediate, then transfers the persulfide sulfur from the RLD to form thiocarboxylated Urm1p (Urm1p-COSH) by releasing AMP. Urm1p-COSH is a substrate of 2-thiouridine formation catalyzed by Ncs2p and Ncs6p. For protein urmylation, Urm1p-COSH is conjugated with Uba4p, then the putative E3 enzyme transfers Urm1p to target proteins such as Ahp1p. (B) Sulfur-relay system by Tus-proteins in E. coli. IscS accepts sulfur from Cys to form a persulfide using PLP as a cofactor. TusA interacts with IscS to stimulate its desulfurase activity, and accepts the persulfide sulfur. The sulfur is transferred to TusD in the TusBCD complex. It is then transferred to TusE. TusE interacts with MnmA to transfer the sulfur. MnmA recognizes the tRNA and activates the wobble uridine by forming an adenylated intermediate, then the persulfide sulfur attacks this position to release the AMP resulting in the synthesis of the 2-thiouridine of mnm5s2U.
